PFN1: innate immunity interactions
Curated in InnateDB. Organism: Homo sapiens.

- IL7R interacts with PFN1 (physical association). anti bait coimmunoprecipitation, CD4-positive helper T cell, PMID 20167604
- ISG15 interacts with PFN1 (physical association). affinity chromatography technology, PMID 16009940; unspecified method, epithelial cell, cervical cancer cell line, PMID 16009940
- PFN1 physically interacts with MLLT4 (physical interaction). two hybrid, PMID 10922060; pull down, PMID 10922060
- Phosphorylation of PFN1 by SRPK1 (phosphorylation reaction; SRPK1 as enzyme, PFN1 as enzyme target). protein kinase assay, PMID 23602568